X3NeuAcVII3Fuc-nLc10Cer
KEGG glycan G00197
Also called: CD65s; dodeca-VIM-2; (Gal)5 (Glc)1 (GlcNAc)4 (LFuc)1 (Neu5Ac)1 (Cer)1

[Properties]
* Mass: 2223 (Cer)
* Composition: (Gal)5 (Glc)1 (GlcNAc)4 (LFuc)1 (Neu5Ac)1 (Cer)1

[Classification]
* CD molecules > Carbohydrates
* Glycan epitopes [br08111.html]

[Cross-references]
* CCSD
* GlyTouCan: G20009FG
* JCGGDB: JCGG-STR024242
* LipidBank: GSG1253
* GlycoEpitope: EP0019 EP0212
